miRNA regulatory pathway in the control of the protein synthesis through SIRT1—TSC:mTOR
Alterations in the MicroRNA of the Blood of Autism Spectrum Disorder Patients: Effects on Epigenetic Regulation and Potential Biomarkers. Tamara da Silva Vaccaro, et al. Behav Sci (Basel). 2018 Aug;8(8):75. PMC6115946, Figure 8

Possible Homo sapiens genes, matched automatically to the figure's text: IGF1, IGF1R, TSC1, SIRT1, TSC2, RHEB, MTOR
